AP2B1: innate immunity interactions
Curated in InnateDB. Organism: Homo sapiens.

AP2B1 interacts with AFF4 (physical association). two hybrid, PMID 25416956
AP2B1 interacts with AP1M2 (physical association). affinity chromatography technology, PMID 16189514; two hybrid, PMID 25416956
AP2B1 interacts with AP1S2 (physical association). two hybrid, PMID 25416956
AP2B1 interacts with KPNA2 (physical association). two hybrid, PMID 25416956
AP2B1 interacts with NEU4 (physical association). two hybrid, PMID 25416956
AP2B1 interacts with RAPGEF3 (physical association). two hybrid, PMID 25416956
AP2B1 interacts with SLC25A6 (physical association). two hybrid, PMID 25416956
AP2B1 interacts with THAP1 (physical association). two hybrid, PMID 25416956
AP2B1 interacts with TXN2 (physical association). two hybrid, PMID 25416956
AP2B1 interacts with U2AF1 (physical association). two hybrid, PMID 25416956
AP2B1 interacts with UBL7 (physical association). two hybrid, PMID 25416956
AP2B1 interacts with XRCC6BP1 (physical association). two hybrid, PMID 25416956
MEA1 interacts with AP2B1 (physical association). pull down, T cell, embryonic kidney cell line, PMID 16189514; affinity chromatography technology, PMID 16189514